Organism: Pseudomonas aeruginosa (strain ATCC 15692 / DSM 22644 / CIP 104116 / JCM 14847 / LMG 12228 / 1C / PRS 101 / PAO1)

Sub-pathway: L-serine from 3-phospho-D-glycerate
Step 2 of 3: Phosphoserine aminotransferase, gene serC (PA3167), UniProt Q9HZ66, EC 2.6.1.52
  O-phospho-L-serine + 2-oxoglutarate = 3-phosphooxypyruvate + L-glutamate [RHEA:14329]
  4-(phosphooxy)-L-threonine + 2-oxoglutarate = (R)-3-hydroxy-2-oxo-4-phosphooxybutanoate + L-glutamate [RHEA:16573]
  Cofactors: pyridoxal 5'-phosphate
  Location: Cytoplasm
  Evidence for the pathway: by sequence model
Step 3 of 3: Phosphoserine phosphatase ThrH, gene thrH (PA1757), UniProt Q9I2Y2, EC 3.1.3.3
  O-phospho-L-serine + H2O = L-serine + phosphate [RHEA:21208] PMID:14699121
  O-phospho-D-serine + H2O = D-serine + phosphate [RHEA:24873] PMID:14699121
  Cofactors: Mg(2+)

Pathway: L-serine biosynthesis (amino-acid biosynthesis) in Pseudomonas aeruginosa (strain ATCC 15692 / DSM 22644 / CIP 104116 / JCM 14847 / LMG 12228 / 1C / PRS 101 / PAO1).
